Arginine and proline metabolism;Urea cycle and metabolism of amino groups in Streptomyces albus J1074
Subsystem of Salb-GEM, a genome-scale metabolic model of Streptomyces albus J1074. It holds 1 reaction and 1 gene.
The model file names no subsystems; reactions are grouped by the subsystem or pathway that their identifiers have in BiGG, VMH, KEGG or MetaCyc, so a group may be only a fragment of its pathway.

- Carbamoyl phosphate + Ornithine => L-Citrulline + H+ + Phosphate in the cytoplasm. ornithine carbamoyltransferase (irreversible) (EC 2.1.3.3), encoded by XNR_0818. Included by getModelFromHomology